EC 1.10.3.10: ubiquinol oxidase (H+-transporting) (BRENDA)
Reaction: 2 ubiquinol +
Synonyms: AppBC, bd-type quinol oxidase, bo-type ubiquinol oxidase, CydAB, Cyt-bo3, cytochrome bd-I oxidase, cytochrome bd-I quinol oxidase, cytochrome bd-II oxidase, cytochrome bd-II quinol oxidase, cytochrome bo, cytochrome bo oxidase, cytochrome bo quinol oxidase, cytochrome bo terminal oxidase, cytochrome bo ubiquinol oxidase, cytochrome bo-type ubiquinol oxidase, cytochrome bo3, cytochrome bo3 oxidase, cytochrome bo3 ubiquinol oxidase, cytochrome o complex, QObo3, ubiquinol oxidase, ubiquinol oxidase:O2 reductase